Regulon: VND7 regulon
Organism: Arabidopsis thaliana
Source: AGRIS AtRegNet
Regulator gene: AT1G71930, vascular related NAC-domain protein 7

Activated targets (39):
- MYB83 (AT3G08500), myb domain protein 83: direct, McCarthy et al. 2009, PMID 19808805
- RAC2 (AT5G45970), RAC-like 2: direct, Yamaguchi et al. 2011, PMID 21284754
- CESA4 (AT5G44030), cellulose synthase A4: direct, Yamaguchi et al. 2011, PMID 21284754
- IRX1 (AT4G18780), cellulose synthase family protein: direct, Yamaguchi et al. 2011, PMID 21284754
- FLA11 (AT5G03170), FASCICLIN-like arabinogalactan-protein 11: direct, Yamaguchi et al. 2011, PMID 21284754
- IRX12 (AT2G38080), Laccase/Diphenol oxidase family protein: direct, Yamaguchi et al. 2011, PMID 21284754
- PGSIP3 (AT4G33330), plant glycogenin-like starch initiation protein 3: direct, Yamaguchi et al. 2011, PMID 21284754
- AT2G27440, miscRNA: direct, Yamaguchi et al. 2011, PMID 21284754
- RIP4 (AT1G78430), ROP interactive partner 2: direct, Yamaguchi et al. 2011, PMID 21284754
- scpl48 (AT3G45010), serine carboxypeptidase-like 48: direct, Yamaguchi et al. 2011, PMID 21284754
- AT4G08160, glycosyl hydrolase family 10 protein / carbohydrate-binding domain-containing protein: direct, Yamaguchi et al. 2011, PMID 21284754
- SBTI1.1 (AT1G01900), subtilase family protein: direct, Yamaguchi et al. 2011, PMID 21284754
- NST1 (AT2G46770), NAC (No Apical Meristem) domain transcriptional regulator superfamily protein: direct, Yamaguchi et al. 2011, PMID 21284754
- KNAT7 (AT1G62990), homeobox knotted-like protein: direct, Zhong et al. 2008, PMID 18952777
- AtMYB103 (AT1G63910), myb domain protein 103: direct, Zhong et al. 2008, PMID 18952777
- MYB46 (AT5G12870), myb domain protein 46: direct, Zhong et al. 2008, PMID 18952777
- NAC010 (AT1G28470), NAC domain containing protein 10: direct, Zhong et al. 2008, PMID 18952777
- XTH10 (AT2G14620), xyloglucan endotransglucosylase/hydrolase 10: direct, Zhong et al. 2010, PMID 20935069
- CTL2 (AT3G16920), chitinase-like protein: direct, Zhong et al. 2010, PMID 20935069
- BFN1 (AT1G11190), bifunctional nuclease i: direct, Zhong et al. 2010, PMID 20935069
- CSLB01 (AT2G32610), cellulose synthase-like B1: direct, Zhong et al. 2010, PMID 20935069
- CSLB02 (AT2G32620), cellulose synthase-like B: direct, Zhong et al. 2010, PMID 20935069
- GUS3 (AT5G34940), glucuronidase 3: direct, Zhong et al. 2010, PMID 20935069
- GUT2 (AT1G27440), Exostosin family protein: direct, Zhong et al. 2010, PMID 20935069
- IRX14-L (AT5G67230), Nucleotide-diphospho-sugar transferases superfamily protein: direct, Zhong et al. 2010, PMID 20935069
- MYB55 (AT4G01680), myb domain protein 55: direct, Zhong et al. 2010, PMID 20935069
- PARVUS (AT1G19300), Nucleotide-diphospho-sugar transferases superfamily protein: direct, Zhong et al. 2010, PMID 20935069
- RNS3 (AT1G26820), ribonuclease 3: direct, Zhong et al. 2010, PMID 20935069
- scpl20 (AT4G12910), serine carboxypeptidase-like 20: direct, Zhong et al. 2010, PMID 20935069
- UXS3 (AT5G59290), UDP-glucuronic acid decarboxylase 3: direct, Zhong et al. 2010, PMID 20935069
- UXS6 (AT2G28760), UDP-XYL synthase 6: direct, Zhong et al. 2010, PMID 20935069
- XND1 (AT5G64530), xylem NAC domain 1: direct, Zhong et al. 2010, PMID 20935069
- XCP1 (AT4G35350), xylem cysteine peptidase 1: direct, Zhong et al. 2010, PMID 20935069
- XCP2 (AT1G20850), xylem cysteine peptidase 2: direct, Zhong et al. 2010, PMID 20935069
- MC8 (AT1G16420), metacaspase 8: direct, Zhong et al. 2010, PMID 20935069
- MC9 (AT5G04200), metacaspase 9: direct, Zhong et al. 2010, PMID 20935069
- N/A: direct
- PHB (AT2G34710), Homeobox-leucine zipper family protein / lipid-binding START domain-containing protein: direct, Taylor-Teeples et al. 2014, PMID 25533953
- VND7 (AT1G71930), vascular related NAC-domain protein 7: direct

Repressed targets (1):
- NAC083 (AT5G13180), NAC domain containing protein 83: direct, Taylor-Teeples et al. 2014, PMID 25533953

Targets with no stated sign (1):
- REV (AT5G60690), Homeobox-leucine zipper family protein / lipid-binding START domain-containing protein: direct, Taylor-Teeples et al. 2014, PMID 25533953
